HcpR - Desulfuromonadales
Desulfuromonadales, RegPrecise 3

Biological process: Nitrosative stress response
Effector: Nitric oxide
Regulator family: CRP
Regulator type: Transcription factor
Regulation mode: activator
Genomes: Geobacter uraniumreducens Rf4 (10 genes); Geobacter sulfurreducens PCA (12 genes); Geobacter metallireducens GS-15 (10 genes); Desulfuromonas acetoxidans DSM 684 (1 genes); Geobacter sp. FRC-32 (7 genes); Pelobacter carbinolicus str. DSM 2380 (1 genes); Pelobacter propionicus DSM 2379 (6 genes); Geobacter lovleyi SZ (7 genes); Geobacter sp. M21 (9 genes)
Most common sites: ACTTGACCAAGGTCAAAG, TTTTGACCCACGTCATAA, ATTTGACTTTAGTCAAGG, TTTTGACTTTTGTCATGT, ATTTGACCTACATCAAGG, CCTTGACCTGCGTCAATT

Regulated gene orthologs, most conserved first:
- ygbA (hypothetical protein involved in nitrosative stress): 7 of 9 genomes (Gura_0293, GSU3248, Gmet_3184, Geob_1234, Ppro_0306, Glov_3448, GM21_0136)
- frdX1 (Ferredoxin fused to uncharacterized domain): 7 of 9 genomes (Gura_0294, GSU3247, Gmet_3185, Geob_1235, Pcar_1702, Ppro_0307, GM21_0137)
- hcp (Hydroxylamine reductase (EC 1.7.-.-)): 6 of 9 genomes (Gura_1364, GSU0674, Gmet_2834, Dace_0679, Geob_1617, GM21_3228)
- SSF140683 (SP0561-like superfamily hypothetical protein): 6 of 9 genomes (Gura_0769, GSU2659, Gmet_2513, Geob_0943, Glov_2648, GM21_1234)
- COG1917 (hypothetical protein): 6 of 9 genomes (Gura_0346, GSU0224, Gmet_0691, Geob_1248, Glov_2960, GM21_0411)
- frdX2 (Ferredoxin fused to uncharacterized domain): 5 of 9 genomes (Gura_0770, GSU2660, Geob_0944, Glov_2649, GM21_1233)
- COG3945 (Hemerythrin HHE cation binding domain hypothetical protein): 5 of 9 genomes (Gura_0771, GSU2661, Geob_0945, Glov_2650, GM21_1232)
- PF02085 (cytochrome c family protein, putative): 3 of 9 genomes (Gura_4255, GSU0105, GM21_4043)
- dnrN (Nitric oxide-dependent regulator DnrN or NorA): 3 of 9 genomes (Gura_0432, Ppro_1206, GM21_3032)
- COG2006 (Iron-sulfur cluster-binding protein): 3 of 9 genomes (GSU0494, Gmet_3040, Glov_3209)
- nrfH (Cytochrome c nitrite reductase, small subunit NrfH): 3 of 9 genomes (GSU3155, Gmet_0295, Ppro_3707)
- nrfA (Cytochrome c552 precursor (EC 1.7.2.2)): 3 of 9 genomes (GSU3154, Gmet_0294, Ppro_1200)
- ndh (NADH dehydrogenase (EC 1.6.99.3)): 2 of 9 genomes (GSU0493, Gmet_3041)
